Organism: Pseudomonas aeruginosa PAO1
Location: Extracellular
General function: lipid catabolic process, protein secretion by the type II secretion system, protein transport by the Tat complex, interaction with host via protein secreted by type II secretion system, hemolysis in other organism, hemolysis in other organism, pathogenesis, pathogenesis, pathogenesis, pathogenesis, pathogenesis, pathogenesis
Specific function: phospholipase C activity, hydrolase activity, acting on ester bonds, phosphatidylcholine phospholipase C activity, lipase activity, sphingomyelin synthase activity

Gene Ontology:
Component: extracellular space; extracellular space; extracellular space
Function: phospholipase C activity; hydrolase activity, acting on ester bonds; phosphatidylcholine phospholipase C activity; lipase activity; sphingomyelin synthase activity
Process: lipid catabolic process; protein secretion by the type II secretion system; protein transport by the Tat complex; interaction with host via protein secreted by type II secretion system; hemolysis in other organism; hemolysis in other organism; pathogenesis; pathogenesis; pathogenesis; pathogenesis; pathogenesis; pathogenesis

Protein: hemolytic phospholipase C precursor sphingomyelin synthase (plcH, PA0844); also called phlC; plcS